The Sigma2 Receptor or TMEM97 (S2R) Family (TC 8.A.93)

Transporter Classification Database family. Class 8: Accessory Factors Involved in Transport; subclass 8.A: Auxiliary transport proteins. 8 transport systems.

8.A.93.1.1  TMEM97 protein (the sigma2 receptor (sigma2R); Mac30; S2R) of 176 aas and 4 TMSs in a 1 + 2 + 1 TMS arrangement (Alon et al. 2017). It is an ER resident protein that regulates the sterol transporter, NPC1 (TC# 2.A.6.6.1). It is involved in diseases as diverse as cancer and neurological disorders (Alon et al. 2017). TMEM97 possesses the full suite of molecular properties that define the sigma2 receptor, and Asp29 and Asp56 are essential for ligand recognition (Alon et al. 2017). It is regulated by a number of drugs (Intagliata et al. 2020). The highly specific sigma(2)R/TMEM97 ligand, FEM-1689, alleviates neuropathic pain and inhibits the integrated stress response (Yousuf et al. 2023).
  Example: Sigma2 receptor of Homo sapiens
  Protein: TMEM97 (Q5BJF2) - Sigma intracellular receptor 2 - Homo sapiens (Human) - 4 TMS - Nucleus membrane

8.A.93.1.2  TMEM97 of 184 aas and 4 TMSs
  Example: TMEM97 of Gallus gallus (Chicken)
  Protein: TMEM97 (F1N859) - Uncharacterized protein - Gallus gallus (Chicken) - 4 TMS

8.A.93.1.3  FM151 protein of 170 aas and 4 TMSs
  Example: FM151 of Naegleria gruberi (Amoeba)
  Protein: FM151 (D2VNX6) - Putative uncharacterized protein FM151 - Naegleria gruberi (Amoeba) - 4 TMS

8.A.93.1.4  TMEM97 of 167 aas and 4 TMSs
  Example: TMEM97 of Acanthamoeba castellanii
  Protein: ACA1_255430 (L8HA63) - Transmembrane protein 97, putative - Acanthamoeba castellanii str. Neff - 4 TMS

8.A.93.2.1  Transmembrane 6 superfamily 2 (TM6SF2) of 377 aas and 9 or 10 TMSs; it regulates plasma lipids. TM6SF2 variants are associated with plasma lipid traits, cardiovascular disease (CVD) and non-alcoholic fatty liver disease (NAFLD) (Li et al. 2018). The mechanisms underlying TM6SF2 regulation of lipid metabolism, involving intestinal cholesterol absorption and hepatic cholesterol biosynthesis and transport, have been discussed (Li et al. 2018). It may be involved in nonalcoholic fatty liver disease (NAFLD) and chronic kidney disease (CKD) (Di Sessa et al. 2021); Longo et al. 2021). TM6SF2 and SAMM50 are associated with the development and severity of pediatric NAFLD. The impact of genetic variants is greater in overweight children. Four genetic variants have synergetic effects on the severity of pediatric NAFLD (Lee et al. 2022). Genetic polymorphisms in TM6SF2 predispose organisms to a higher risk of liver diseases (Rivera-Iñiguez et al. 2022). It regulates uptake of sterols via NPC1 (TC# 2.A.6.6.1) and is a neuropathic pain target (Yousuf et al. 2023). TM6SF2 plays a role in processing of liver triglycerides and in the metabolism of VLDL (Liu et al. 2024).
  Example: TM6SF2 of Homo sapiens
  Protein: TM6SF2 (Q9BZW4) - Transmembrane 6 superfamily member 2 - Homo sapiens (Human) - 9 TMS - Endoplasmic reticulum membrane / Multi-pass membrane protein

8.A.93.2.2  TM6SF1 family member of 381 aas and 9 TMSs
  Example: TM6SF1 protein of Strongylocentrotus purpuratus (Purple sea urchin)
  Protein: W4YKR4 - Uncharacterized protein - Strongylocentrotus purpuratus (Purple sea urchin) - 10 TMS

8.A.93.2.3  Uncharacterized TC6SF1 protein of 370 aas and 9 TMSs
  Example: UP of Sarcophilus harrisii (Tasmanian devil) (Sarcophilus laniarius)
  Protein: TM6SF1 (G3X0R8) - Uncharacterized protein - Sarcophilus harrisii (Tasmanian devil) - 9 TMS

8.A.93.2.4  The TM6sf1 protein of 377 aas and 9 or 10 TMSs. Deficiency or overexpression in the liver affects ApoB trafficking and plasma lipid levels, diminished hepatic triglycerides secretion, increased hepatic stestosis and affects atherosclerosis (Ehrhardt et al. 2017).
  Example: TM6SF1 of Homo sapiens
  Protein: TM6SF1 (Q9BZW5) - Transmembrane 6 superfamily member 1 - Homo sapiens (Human) - 9 TMS - Lysosome membrane / Multi-pass membrane protein